BCO1 (beta-carotene 15,15-monooxygenase 1)
Signalling relations curated in SPIKE. Organism: Homo sapiens.

Interacts with: KLHL8 (IP) [PMID 16713569]